# diferric-transferrin reductase
EC 1.16.1.2
Class: Oxidoreductases > Oxidizing metal ions > With NAD+ or NADP+ as acceptor
Systematic name: transferrin[Fe(II)]2:NAD+ oxidoreductase
Also called: diferric transferrin reductase; NADH diferric transferrin reductase; transferrin reductase

Reaction
- transferrin[Fe(II)]2 + NAD+ + H+ = transferrin[Fe(III)]2 + NADH

Reactions in KEGG
- Transferrin[Fe(II)]2 + NAD+ + H+ <=> Transferrin[Fe(III)]2 + NADH (R04123)

Substrates
- transferrin[Fe(II)]2; NAD+; H+

Products
- transferrin[Fe(III)]2; NADH

Pathways
- Porphyrin metabolism (map00860)

History
- EC 1.16.1.2 created 1989

References
- Low H et al. Transplasmalemma electron transport from cells is part of a diferric transferrin reductase system. Biochem Biophys Res Commun 139:1117-23 (1986) PMID:3767994
